EC 1.14.99.61: cyclooctat-9-en-7-ol 5-monooxygenase (BRENDA)
Synonyms: CotB3
MetaCyc pathways: cyclooctatin biosynthesis

Protein:
- cotB3 (C9K1X6); Streptomyces melanosporofaciens, Streptomyces melanosporofaciens MI614-43F2 [Kim 2009, Görner 2016]

Natural substrates and products:
- cyclooctat-9-en-7-ol + reduced acceptor + O2 -> cyclooctat-9-ene-5,7-diol + acceptor + H2O (the enzyme is involved in the biosynthesis of cyclooctatin); Streptomyces melanosporofaciens, Streptomyces melanosporofaciens MI614-43F2 [Kim 2009, Görner 2016]

Substrates and products:
- cyclooctat-9-en-7-ol + reduced acceptor + O2 -> cyclooctat-9-ene-5,7-diol + acceptor + H2O; Streptomyces melanosporofaciens, Streptomyces melanosporofaciens MI614-43F2 [Kim 2009]
- cyclooctat-9-en-7-ol + reduced acceptor + O2 -> cyclooctat-9-ene-5,7-diol + acceptor + H2O (redox partner promiscuity of CotB3. The reductase/ferredoxin system from Streptomyces afghaniensis (AfR/Afx) is superior in activating the cylcooctatin-specific class I P450s CotB3/CotB4 compared to the conventional Pseudomonas putida reductase/ferredoxin system (PdR/Pdx)); Streptomyces melanosporofaciens [Görner 2016]

Cofactors:
- cytochrome P450; Streptomyces melanosporofaciens [Kim 2009, Görner 2016]

Function:
- metabolism (the enzyme is involved in the biosynthesis of cyclooctatin); Streptomyces melanosporofaciens [Kim 2009, Görner 2016]

Cloning:
- expression in Escherichia coli BL21(DE3); Streptomyces melanosporofaciens [Görner 2016]
- overexpression of the cyclooctatin biosynthetic gene cluster in Escherichia coli; Streptomyces melanosporofaciens [Kim 2009]

Application:
- synthesis (CotB3 can be employed to functionalize other diterpene olefins, such as (-)-casbene to yield sinularcasbane D); Streptomyces melanosporofaciens [Görner 2016]
- synthesis (efficient heterologous reconstitution of the cyclooctatin biosynthesis cluster by introduction of a novel, non-native Streptomyces-derived redox system (reductase/ferredoxin system from Streptomyces afghaniensis). The complete, heterologous biosynthesis cascade is established in Escherichia coli. The microbial production system allows for a 43fold increased cyclooctatin yield compared to the native producer Streptomyces melanosporofaciens); Streptomyces melanosporofaciens [Görner 2016]

Names used:
- CotB3; Streptomyces melanosporofaciens [Kim 2009, Görner 2016]

References:
[Kim 2009] Kim, S.; Zhao, P.; Igarashi, M.; Sawa, R.; Tomita, T.; Nishiyama, M.; Kuzuyama, T. Cloning and heterologous expression of the cyclooctatin biosynthetic gene cluster afford a diterpene cyclase and two P450 hydroxylases (2009), Chem. Biol., 16, 736-743 .
[Görner 2016] Görner, C.; Schrepfer, P.; Redai, V.; Wallrapp, F.; Loll, B.; Eisenreich, W.; Haslbeck, M.; Brück, T. Identification, characterization and molecular adaptation of class I redox systems for the production of hydroxylated diterpenoids (2016), Microb. Cell Fact., 15, 86 .